A drug

[Properties]
- Formula: C60H74N12O10
- Exact mass: 1122.5651
- Mol weight: 1123.30

[Efficacy]
- Antisecretory, Somatostatin receptor agonist

[Pathways of the targets]
- cAMP signaling pathway (hsa04024)
- Neuroactive ligand-receptor interaction (hsa04080)
- Gastric acid secretion (hsa04971)

The drug described above: Veldoreotide (USAN/INN)
KEGG drug D11192

[Classification]
- Target-based classification of drugs > G Protein-coupled receptors > Rhodopsin family > Somatostatin > SSTR

[Comment]
- Treatment of acromegaly
- Somatostatin analogue

[Cross-references]
- CAS: 252845-37-7
- PubChem: 384585171
